Pathway figure: Mechanisms of resistance to PARPi in cancer therapy
Paper: Resistance to PARP-Inhibitors in Cancer Therapy. Alicia Montoni, et al. Front Pharmacol. 2013;4:18. PMC3583007, F1

Caption: Mechanisms of resistance to PARPi in cancer therapy. The principle explanation for the efficacy of PARPi as synthetic lethal therapy in DNA double strand break (DSB) repair defective cancer cells or as a combination therapy with other agents for other cancers rests on the role of PARP-1 in BER and SSBR. As shown in the series of A–E steps, the inefficient repair of DNA single strand breaks by PARP-1-mediated BER in the presence of PARPi would lead to DSB. An inefficient repair of DSB by HR-deficient cancer cells will kill these cells, whereas normal cells with proper DSB repair capacity will survive. The resistance to PARPi can occur in cancer cells by alteration of various parameters, which influence different steps in this pathway. The changes in these factors, i.e., upregulation or downregulation as pointed by the direction of red arrows, is associated with resistance to PARPi. The solid or dashed arrows indicate known or hypothesized mechanisms of resistance to PARPi, respectively. The numbers within square bracket next to the arrows refer to the explanation in the text for this mechanism of PARPi-resistance.
